Transferred to 4.3.1.18
EC 4.2.1.14
Class: Lyases > Carbon-oxygen lyases > Hydro-lyases

Comment:
* Transferred entry: D-serine dehydratase. Now EC 4.3.1.18, D-serine ammonia-lyase

History:
* EC 4.2.1.14 created 1961, deleted 2001
